phosphatidylcholine biosynthesis I

Organisms with evidence: Secale cereale
Source: PlantCyc 17.0

Reaction steps:
1. choline + ATP => H+ + phosphocholine + ADP (EC 2.7.1.32; CHOLINE-KINASE-RXN)
   enzyme: choline kinase [Glycine max], encoded by GmCK2, GmCK1; evidence: PMID 8934624. Note: The soybean genome contains at least two functional choline kinase genes. The identities of their corresponding cDNAs, GmCK1 and GmCK2, were proved by complementation of a yeast choline kinase mutant.
2. H+ + phosphocholine + CTP => CDP-choline + pyrophosphate (EC 2.7.7.15; 2.7.7.15-RXN)
   enzyme: cholinephosphate cytidylyltransferase [Ricinus communis], gene not recorded
   enzyme: cholinephosphate cytidylyltransferase [Pisum sativum], encoded by PCT2; activated by (indol-3-yl)acetate
   enzyme: choline-phosphate cytidylyltransferase [Arabidopsis thaliana], encoded by AT2G32260, AT4G15130; evidence: PMID 19667100. Note: In cold-hardy plants, low temperature induces the expansion of cellular membranes which requires phospholipid biosynthesis including phosphatidylcholine (PC). CTP:phosphorylcholine cytidylyltransferase (CCT) is a key enzyme in PC biosynthesis. It was shown in Arabidopsis that CCT activity increased at low temperatures. The Arabidopsis genome has two CCT genes, CCT1 (At2G32260) and CCT2 (At4G15130). Either of the CCT genes was sufficient for the increased PC biosynthesis at low temperature, however by isogene-specific mechanisms: CCT2 gene expression was enhanced; whereas the membrane bound CCT1 protein activity was post-translationally regulated.
3. a 1,2-diacyl-sn-glycerol + CDP-choline <=> a phosphatidylcholine + CMP + H+ (EC 2.7.8.2; RXN-5781)
   enzyme: CDP-choline:1,2-diacylglycerol cholinephosphotransferase [Carthamus tinctorius], gene not recorded
   enzyme: CDP-Ethanolamine:DAG Ethanolamine phosphotransferase [Chlamydomonas reinhardtii], encoded by EPT1 (CHLREDRAFT_79396); evidence: PMID 15369819. Note: Ethanolamine phosphotransferase, ortholog to arabidopsis genes : AT1G135601, AT1G135602 (AMINOALCOHOLPHOSPHOTRANSFERASE) CDP-Etn:DAG Ethanolamine phosphotransferase in Kennedy pathway for PtdEtn biosynthesis MapMan: 11.3 lipid metabolism.Phospholipid synthesis
   enzyme: CDP-choline:1,2-diacylglycerol cholinephosphotransferase [Glycine max], encoded by AAPT1; inhibited by CDP-ethanolamine (competitive), CDP-choline (competitive)
   enzyme: CDP-choline:1,2-diacylglycerol cholinephosphotransferase [Arabidopsis thaliana], encoded by ATAAPT2 (AT3G25585), AT1G13560

Genes (9): GmCK2, GmCK1, PCT2, AT2G32260, AT4G15130, EPT1, AAPT1, ATAAPT2, AT1G13560

Identifier: PWY3O-450
Pathway class: Phosphatidylcholine Biosynthesis
Part of: superpathway of phospholipid biosynthesis II (plants)
Expected taxonomic range: Eukaryota; Bacteria
References: PMID 16666464, 16666397, 7998981, 15147879, 20503434, 438165, 18204095, 8934624, 2925673, 14756787

Summary:
General Background Phosphatidylcholine is one of the major constituents of membrane phospholipids in eukaryotes (see superpathway of phospholipid biosynthesis II (plants)). It is also present in the membranes of some bacteria. The phosphatidylcholine biosynthetic pathways vary among different organisms. At least four alternative routes have been reported in plants (see 1-4 below, [PMID 16666397, 16666464, 11115895, 7998981, 15147879]). Additional routes were reported in animals and yeast (see 1 and 5 below, [PMID 438165, 16246068] and reviewed in [PMID 18204095, 17010666]) and bacteria (see 1, 5 and 6 below, [PMID 10858449, 14756787] and reviewed in [PMID 14663079, 20656373]). 1) The first pathway (depicted here) is a branch of the Kennedy pathway for the de novo biosynthesis of phosphatidylethanolamine (a phosphatidylethanolamine) and phosphatidylcholine (a phosphatidylcholine) in eukaryotes (reviewed in [PMID 20503434]) (see also phosphatidylethanolamine biosynthesis II). 2) The second pathway (phosphatidylcholine biosynthesis II) depends on three consecutive N-methylation steps that are carried out on phospho-bases, phosphoethanolamine, phospho-N-methylethanolamine, and phospho-N-dimethylethanolamine. 3) The third pathway (phosphatidylcholine biosynthesis III) depends on an initial N-methylation with phospho-base phosphoethanolamine, and followed by two downstream N-methylations on phosphatidyl-bases, phosphatidyl-N-methylethanolamine and phosphatidyl-N-dimethylethanolamine. In plants, phosphatidyl-N-methylethanolamine is believed to be derived from CDP-methylethanolamine, whereas in animals, it is a direct methylation product from phosphatidylethanolamine [PMID 438165]. 4) The fourth pathway (phosphatidylcholine biosynthesis IV) depends on two N-methylations with phospho-base phosphoethanolamine and phospho-N-methylethanolamine, followed by a downstream N-methylation on phosphatidyl-base phosphatidyl-N-dimethylethanolamine. 5) The fifth pathway (phosphatidylcholine biosynthesis V) depends on the direct conversion of the phosphatidyl-base phosphatidylethanolamine to phosphatidylcholine by successive methylations. 6) The sixth pathway (phosphatidylcholine biosynthesis VI) involves a one-step direct condensation of choline with CDP-diacylglycerol to form phosphatidylcholine by the bacterial enzyme phosphatidylcholine synthase (EC 2.7.8.24). About This Pathway This pathway depends on choline kinase and on the availability of choline. Animals obtain choline, an essential nutrient, primarily from the diet. They can also produce choline by conversion of phosphatidylethanolamine to phosphatidylcholine (see 5 above) followed by catabolism of phosphatidylcholine to choline (see pathway phospholipases) (reviewed in [PMID 18204095]). The yeast Saccharomyces cerevisiae also utilizes the pathway shown here, although the methylation pathway shown in phosphatidylcholine biosynthesis V is its primary pathway. In the pathway shown here, either exogenous choline is taken up by active transport, or endogenous choline can be obtained from phosphatidylcholine turnover (reviewed in [PMID 17010666, 16246068]). It is generally accepted that plants produce phosphatidylcholine via a mixed CDP-choline and methylation pathway (in [PMID 15147879]) (see pathway superpathway of phosphatidylcholine biosynthesis). Choline kinase activity has been reported from a number of plants such as Arabidopsis [PMID 15147879], soybean [PMID 8934624] and castor bean [PMID 2925673]. In Arabidopsis, this pathway is significant when the plants are under salt stress [PMID 2925673]. In addition, this pathway has been identified in the bacterium Treponema denticola [PMID 14756787].
